Pathway figure: Identification of Differential Drought Response Mechanisms in Medicago sativa subsp. sativa and falcata through Comparative Assessments at the Physiological, Biochemical, and Transcriptional Levels
Paper: Identification of Differential Drought Response Mechanisms in Medicago sativa subsp. sativa and falcata through Comparative Assessments at the Physiological, Biochemical, and Transcriptional Levels. Stacy D. Singer, et al. Plants (Basel). 2021 Oct;10(10):2107. PMC8539336, F4

Caption: Transcriptional alterations in general metabolic pathways in ‘sativa’ (a) and ‘falcata’ (b) plants under control vs. drought conditions. Pathway analysis was conducted using MapMan, with blue boxes indicating down-regulated genes and red boxes denoting up-regulated genes. Myo, myo-inositol metabolism; Pro, proline metabolism; Raf, raffinose metabolism; Tre, trehalose metabolism.
